Kinetic measurements of one enzymatic reaction
Comamonas testosteroni: steroid Delta-isomerase (EC 5.3.3.1), ksi (P00947). Source: The conserved cis-Pro39 residue plays a crucial role in the proper positioning of the catalytic base Asp38 in ketosteroid isomerase from Comamonas testosteroni (PMID 12852789).
  - forward direction; recombinant; pH 7, 24.9 °C; concentration(Androst-5-ene-3,17-dione) 1.2e-05 to 0.000116 M, kcat 3.2e+04 ± 1200 s^-1, Km(Androst-5-ene-3,17-dione) 0.00015 ± 6e-06 M, kcat/Km(Androst-5-ene-3,17-dione) 2.1e+08 ± 7e+06 M^-1 s^-1
  - forward direction
Homo sapiens: glutathione transferase (EC 2.5.1.18).
  - forward direction; rate law Michaelis-Menten; pH 8, 30 °C; concentration(Androst-5-ene-3,17-dione) 5e-06 to 0.0001 M, concentration(unknown compound) 1 mg/ml, Km(Androst-5-ene-3,17-dione) 2.506e-05 ± 4e-07 M, specific enz. activity 0.0007683 ± 0.0002083 mol s^-1 g^-1, Vmax 0.0002042 ± 5.617e-05 M s^-1
  - forward direction; rate law Michaelis-Menten; pH 8, 30 °C; specific enz. activity 0.0004017 ± 0.0002183 mol s^-1 g^-1, Vmax 9.717e-05 ± 2.183e-05 M s^-1, concentration(unknown compound) 1 mg/ml, concentration(Androst-5-ene-3,17-dione) 5e-06 to 0.0001 M, Km(Androst-5-ene-3,17-dione) 1.562e-05 ± 3.1e-07 M
Homo sapiens: glutathione transferase (EC 2.5.1.18), GSTA1 (P08263). Source: Crystal structure of human glutathione S-transferase A3-3 and mechanistic implications for its high steroid isomerase activity (PMID 15595823).
  - forward direction; recombinant; pH 8, 30 °C; kcat/Km(Androst-5-ene-3,17-dione) 1.8e+05 M^-1 s^-1, concentration(Androst-5-ene-3,17-dione) 5e-07 to 0.0001 M, Vmax 0.0002833 mol s^-1 g^-1, Km(Androst-5-ene-3,17-dione) 7.8e-05 M, kcat 14 s^-1, concentration(Reduced glutathione) 0.001 M
Homo sapiens: glutathione transferase (EC 2.5.1.18), GSTA3 (Q16772). Source: Crystal structure of human glutathione S-transferase A3-3 and mechanistic implications for its high steroid isomerase activity (PMID 15595823).
  - forward direction
  - forward direction; recombinant; pH 8, 30 °C; kcat 83 s^-1, kcat/Km(Androst-5-ene-3,17-dione) 3.6e+06 M^-1 s^-1, Km(Androst-5-ene-3,17-dione) 2.3e-05 M, Vmax 0.00165 mol s^-1 g^-1, concentration(Androst-5-ene-3,17-dione) 5e-07 to 0.0001 M, concentration(Reduced glutathione) 0.001 M
Homo sapiens: steroid Delta-isomerase (EC 5.3.3.1), HSD3B1 (P14060). Source: Structure/function relationships responsible for coenzyme specificity and the isomerase activity of human type 1 3beta-Hydroxysteroid Dehydrogenase/Isomerase (PMID 12832414).
  - forward direction; cofactor NADH; rate law Michaelis-Menten; recombinant; pH 7.4, 27 °C; Km(NADH) 2.4e-06 M, kcat 0.5817 s^-1, concentration(Androst-5-ene-3,17-dione) 0.0001 M, concentration(NADH) 2e-06 to 5e-05 M
  - forward direction; cofactor NADPH
  - forward direction; cofactor NADH; rate law Michaelis-Menten; recombinant; pH 7.4, 27 °C; concentration(Androst-5-ene-3,17-dione) 1.5e-05 to 0.0001 M, Km(Androst-5-ene-3,17-dione) 2.68e-05 M, kcat 0.5567 s^-1, concentration(NADH) 5e-05 M
  - forward direction; cofactor NADH

Reaction: Androst-5-ene-3,17-dione <-> Androst-4-ene-3,17-dione (SABIO-RK)